L-Serine + NAD+ <=> 2-Aminomalonate semialdehyde + NADH + H+
KEGG reaction R10985

## Equation
L-Serine + NAD+ <=> 2-Aminomalonate semialdehyde + NADH + H+

## Compounds
NAD+ (C00003, C21H28N7O14P2)
NADH (C00004, C21H29N7O14P2)
L-Serine (C00065, C3H7NO3)
H+ (C00080, H)
2-Aminomalonate semialdehyde (C11822, C3H5NO3)

## Substrate-product pairs
NAD+ / NADH (RC00001)
L-Serine / 2-Aminomalonate semialdehyde (RC00099)

## Enzymes
L-serine 3-dehydrogenase (NAD+) (EC 1.1.1.387)

## Comment
the first step of two-step reaction (see R10986, R10985+R06830)

## Cross-references
RHEA: 43531
